Organism: Rattus norvegicus (Rat)

Member: Cytosolic phospholipase A2, gene Pla2g4a, UniProt P50393, EC 3.1.1.4, 3.1.1.5
  a 1,2-diacyl-sn-glycero-3-phosphocholine + H2O => a 1-acyl-sn-glycero-3-phosphocholine + a fatty acid + H(+) [RHEA:15801]
  a 1-O-alkyl-2-acyl-sn-glycero-3-phosphocholine + H2O => a 1-O-alkyl-sn-glycero-3-phosphocholine + a fatty acid + H(+) [RHEA:36231]
  a 1-acyl-sn-glycero-3-phosphocholine + H2O => sn-glycerol 3-phosphocholine + a fatty acid + H(+) [RHEA:15177]
  1-hexadecanoyl-2-(5Z,8Z,11Z,14Z-eicosatetraenoyl)-sn-glycero-3-phosphocholine + H2O => 1-hexadecanoyl-sn-glycero-3-phosphocholine + (5Z,8Z,11Z,14Z)-eicosatetraenoate + H(+) [RHEA:40427]
  1,2-di-(5Z,8Z,11Z,14Z-eicosatetraenoyl)-sn-glycero-3-phosphocholine + H2O => 1-(5Z,8Z,11Z,14Z-eicosatetraenoyl)-sn-glycero-3-phosphocholine + (5Z,8Z,11Z,14Z)-eicosatetraenoate + H(+) [RHEA:41075]
  1-octadecanoyl-2-(5Z,8Z,11Z,14Z-eicosatetraenoyl)-sn-glycero-3-phosphocholine + H2O => 1-octadecanoyl-sn-glycero-3-phosphocholine + (5Z,8Z,11Z,14Z)-eicosatetraenoate + H(+) [RHEA:40519]
  1-hexadecanoyl-2-(9Z,12Z-octadecadienoyl)-sn-glycero-3-phosphocholine + H2O => (9Z,12Z)-octadecadienoate + 1-hexadecanoyl-sn-glycero-3-phosphocholine + H(+) [RHEA:40811]
  1-octadecanoyl-2-(9Z,12Z,15Z-octadecatrienoyl)-sn-glycero-3-phosphocholine + H2O => (9Z,12Z,15Z)-octadecatrienoate + 1-octadecanoyl-sn-glycero-3-phosphocholine + H(+) [RHEA:41307]
  1-(5Z,8Z,11Z,14Z-eicosatetraenoyl)-2-hexadecanoyl-sn-glycero-3-phosphocholine + H2O => 1-(5Z,8Z,11Z,14Z-eicosatetraenoyl)-sn-glycero-3-phosphocholine + hexadecanoate + H(+) [RHEA:41071]
  1-O-hexadecyl-2-(5Z,8Z,11Z,14Z)-eicosatetraenoyl-sn-glycero-3-phosphocholine + H2O => 1-O-hexadecyl-sn-glycero-3-phosphocholine + (5Z,8Z,11Z,14Z)-eicosatetraenoate + H(+) [RHEA:41067]
  1,2-di-(9Z-octadecenoyl)-sn-glycero-3-phospho-(1'-sn-glycerol) + H2O => 1-(9Z-octadecenoyl)-sn-glycero-3-phospho-(1'-sn-glycerol) + (9Z)-octadecenoate + H(+) [RHEA:41123]
  1-octadecanoyl-2-(5Z,8Z,11Z,14Z-eicosatetraenoyl)-sn-glycero-3-phosphate + H2O => 1-octadecanoyl-sn-glycero-3-phosphate + (5Z,8Z,11Z,14Z)-eicosatetraenoate + H(+) [RHEA:40451]
  1-hexadecanoyl-sn-glycero-3-phosphocholine + H2O => sn-glycerol 3-phosphocholine + hexadecanoate + H(+) [RHEA:40435]
  2-(prostaglandin E2)-sn-glycero-3-phosphoethanolamine + H2O => sn-glycero-3-phosphoethanolamine + prostaglandin E2 + H(+) [RHEA:53704]
  2-[(15S)-hydroxy-(5Z,8Z,11Z,13E)-eicosatetraenoyl]-sn-glycero-3-phosphocholine + H2O => (15S)-hydroxy-(5Z,8Z,11Z,13E)-eicosatetraenoate + sn-glycerol 3-phosphocholine + H(+) [RHEA:53700]
  2-[(15R)-hydroxy-(5Z,8Z,11Z,13E)-eicosatetraenoyl]-sn-glycero-3-phosphocholine + H2O => (15R)-hydroxy-(5Z,8Z,11Z,13E)-eicosatetraenoate + sn-glycerol 3-phosphocholine + H(+) [RHEA:53696]
  2-(prostaglandin E2)-sn-glycero-3-phosphocholine + H2O => prostaglandin E2 + sn-glycerol 3-phosphocholine + H(+) [RHEA:53692]
  2-[(11R)-hydroxy-(5Z,8Z,12E,14Z)-eicosatetraenoyl]-sn-glycero-3-phosphocholine + H2O => (11R)-hydroxy-(5Z,8Z,12E,14Z)-eicosatetraenoate + sn-glycerol 3-phosphocholine + H(+) [RHEA:53688]
  1-(5Z,8Z,11Z,14Z-eicosatetraenoyl)-2-O-hexadecyl-sn-glycero-3-phosphocholine + H2O => 2-O-hexadecyl-sn-glycero-3-phosphocholine + (5Z,8Z,11Z,14Z)-eicosatetraenoate + H(+) [RHEA:41271]
  1-octadecanoyl-2-(5Z,8Z,11Z,14Z-eicosatetraenoyl)-sn-glycero-3-phosphocholine + glycerol => 1-(5Z,8Z,11Z,14Z-eicosatetraenoyl)-glycerol + 1-octadecanoyl-sn-glycero-3-phosphocholine [RHEA:41099]
  1-octadecanoyl-2-(9Z,12Z,15Z-octadecatrienoyl)-sn-glycero-3-phosphocholine + glycerol => 1-(9Z,12Z,15Z-octadecatrienoyl)-glycerol + 1-octadecanoyl-sn-glycero-3-phosphocholine [RHEA:41087]
  Regulation: Activated by cytosolic calcium, which is necessary for binding to membrane lipids. Activated by phosphorylation in response to mitogenic stimuli.
  Location: Cytoplasm. Golgi apparatus membrane. Nucleus envelope
  Function: Has primarily calcium-dependent phospholipase and lysophospholipase activities, with a major role in membrane lipid remodeling and biosynthesis of lipid mediators of the inflammatory response (By similarity). Plays an important role in embryo implantation and parturition through its ability to trigger prostanoid production (By similarity). Preferentially hydrolyzes the ester bond of the fatty acyl group attached at sn-2 position of phospholipids (phospholipase A2 activity). Selectively hydrolyzes sn-2 arachidonoyl group from membrane phospholipids, providing the precursor for eicosanoid biosynthesis via the cyclooxygenase pathway. In an alternative pathway of eicosanoid biosynthesis, hydrolyzes sn-2 fatty acyl chain of eicosanoid lysophospholipids to release free bioactive eicosanoids. Hydrolyzes the ester bond of the fatty acyl group attached at sn-1 position of phospholipids (phospholipase A1 activity) only if an ether linkage rather than an ester linkage is present at the sn-2 position. This hydrolysis is not stereospecific. Has calcium-independent phospholipase A2 and lysophospholipase activities in the presence of phosphoinositides. Has O-acyltransferase activity. Catalyzes the transfer of fatty acyl chains from phospholipids to a primary hydroxyl group of glycerol (sn-1 or sn-3), potentially contributing to monoacylglycerol synthesis (By similarity).
  Evidence for the pathway: by similarity
Member: Prostaglandin E synthase, gene Ptges, UniProt Q9JHF3, EC 5.3.99.3, 1.11.1.-, 2.5.1.18
  prostaglandin H2 => prostaglandin E2 [RHEA:12893] PMID:10869354, PMID:11067848
  2-glyceryl-prostaglandin H2 => 2-glyceryl-prostaglandin E2 [RHEA:53324]
  prostaglandin G2 => (15S)-15-hydroperoxy-prostaglandin E2 [RHEA:64364]
  1-chloro-2,4-dinitrobenzene + glutathione = 2,4-dinitrophenyl-S-glutathione + chloride + H(+) [RHEA:51220]
  (5S)-hydroperoxy-(6E,8Z,11Z,14Z)-eicosatetraenoate + 2 glutathione = (5S)-hydroxy-(6E,8Z,11Z,14Z)-eicosatetraenoate + glutathione disulfide + H2O [RHEA:48620]
  prostaglandin H3 => prostaglandin E3 [RHEA:50452]
  Cofactors: glutathione
  Regulation: Activity is increased following LPS stimulation and down-regulated by the anti-inflammatory glucocorticoid dexamethasone.
  Location: Membrane; Multi-pass membrane protein. Cytoplasm, perinuclear region
  Function: Terminal enzyme of the cyclooxygenase (COX)-2-mediated prostaglandin E2 (PGE2) biosynthetic pathway. Catalyzes the glutathione-dependent oxidoreduction of prostaglandin endoperoxide H2 (PGH2) to prostaglandin E2 (PGE2) in response to inflammatory stimuli (PubMed:10869354, PubMed:11067848). Similarly, catalyzes the conversion of PGH3 (derived from eicosapentaenoate (EPA, C20:5n-3)) to PGE3, though PGH2 remains the preferred substrate (By similarity). Plays a key role in inflammation response, fever and pain (By similarity). Also catalyzes the oxidoreduction of endocannabinoids into prostaglandin glycerol esters and PGG2 into 15-hydroperoxy-PGE2. In addition, displays low glutathione transferase and glutathione-dependent peroxidase activities, toward 1-chloro-2,4-dinitrobenzene and 5-hydroperoxyicosatetraenoic acid (5-HPETE), respectively (By similarity).
  Evidence for the pathway: experimental (PMID:10869354)
Member: Prostaglandin E synthase 3, gene Ptges3, UniProt P83868, EC 5.3.99.3
  prostaglandin H2 = prostaglandin E2 [RHEA:12893] PMID:10922363
  Location: Cytoplasm
  Function: Cytosolic prostaglandin synthase that catalyzes the oxidoreduction of prostaglandin endoperoxide H2 (PGH2) to prostaglandin E2 (PGE2) (PubMed:10922363). Molecular chaperone that localizes to genomic response elements in a hormone-dependent manner and disrupts receptor-mediated transcriptional activation, by promoting disassembly of transcriptional regulatory complexes. Facilitates HIF alpha proteins hydroxylation via interaction with EGLN1/PHD2, leading to recruit EGLN1/PHD2 to the HSP90 pathway (By similarity).
  Evidence for the pathway: experimental (PMID:10922363)
Member: Prostaglandin G/H synthase 1, gene Ptgs1, UniProt Q63921, EC 1.14.99.1
  (5Z,8Z,11Z,14Z)-eicosatetraenoate + AH2 + 2 O2 => prostaglandin H2 + A + H2O [RHEA:23728]
  (5Z,8Z,11Z,14Z)-eicosatetraenoate + 2 O2 => prostaglandin G2 [RHEA:42596]
  prostaglandin G2 + AH2 => prostaglandin H2 + A + H2O [RHEA:42600]
  (9Z,12Z)-octadecadienoate + AH2 + O2 => (9R)-hydroxy-(10E,12Z)-octadecadienoate + A + H2O [RHEA:75447]
  (9Z,12Z)-octadecadienoate + AH2 + O2 => (9S)-hydroxy-(10E,12Z)-octadecadienoate + A + H2O [RHEA:75459]
  (9Z,12Z)-octadecadienoate + AH2 + O2 => (13S)-hydroxy-(9Z,11E)-octadecadienoate + A + H2O [RHEA:75451]
  (9Z,12Z)-octadecadienoate + AH2 + O2 => (13R)-hydroxy-(9Z,11E)-octadecadienoate + A + H2O [RHEA:75455]
  Cofactors: heme b
  Regulation: The cyclooxygenase activity is inhibited by nonsteroidal anti-inflammatory drugs (NSAIDs) including ibuprofen, flurbiprofen, ketoprofen, naproxen, flurbiprofen, anirolac, fenclofenac and diclofenac.
  Location: Microsome membrane; Peripheral membrane protein. Endoplasmic reticulum membrane; Peripheral membrane protein
  Function: Dual cyclooxygenase and peroxidase that plays an important role in the biosynthesis pathway of prostanoids, a class of C20 oxylipins mainly derived from arachidonate ((5Z,8Z,11Z,14Z)-eicosatetraenoate, AA, C20:4(n-6)), with a particular role in the inflammatory response. The cyclooxygenase activity oxygenates AA to the hydroperoxy endoperoxide prostaglandin G2 (PGG2), and the peroxidase activity reduces PGG2 to the hydroxy endoperoxide prostaglandin H2 (PGH2), the precursor of all 2-series prostaglandins and thromboxanes. This complex transformation is initiated by abstraction of hydrogen at carbon 13 (with S-stereochemistry), followed by insertion of molecular O2 to form the endoperoxide bridge between carbon 9 and 11 that defines prostaglandins. The insertion of a second molecule of O2 (bis-oxygenase activity) yields a hydroperoxy group in PGG2 that is then reduced to PGH2 by two electrons. Involved in the constitutive production of prostanoids in particular in the stomach and platelets. In gastric epithelial cells, it is a key step in the generation of prostaglandins, such as prostaglandin E2 (PGE2), which plays an important role in cytoprotection. In platelets, it is involved in the generation of thromboxane A2 (TXA2), which promotes platelet activation and aggregation, vasoconstriction and proliferation of vascular smooth muscle cells. Can also use linoleate (LA, (9Z,12Z)-octadecadienoate, C18:2(n-6)) as substrate and produce hydroxyoctadecadienoates (HODEs) in a regio- and stereospecific manner, being (9R)-HODE ((9R)-hydroxy-(10E,12Z)-octadecadienoate) and (13S)-HODE ((13S)-hydroxy-(9Z,11E)-octadecadienoate) its major products.
  Evidence for the pathway: by similarity
Member: Prostaglandin G/H synthase 2, gene Ptgs2, UniProt P35355, EC 1.14.99.1
  (5Z,8Z,11Z,14Z)-eicosatetraenoate + AH2 + 2 O2 => prostaglandin H2 + A + H2O [RHEA:23728]
  (5Z,8Z,11Z,14Z)-eicosatetraenoate + 2 O2 => prostaglandin G2 [RHEA:42596]
  prostaglandin G2 + AH2 => prostaglandin H2 + A + H2O [RHEA:42600]
  (5Z,8Z,11Z,14Z,17Z)-eicosapentaenoate + 2 O2 => prostaglandin G3 [RHEA:50444]
  prostaglandin G3 + AH2 => prostaglandin H3 + A + H2O [RHEA:50448]
  (8Z,11Z,14Z)-eicosatrienoate + 2 O2 => prostaglandin G1 [RHEA:50424]
  prostaglandin G1 + AH2 => prostaglandin H1 + A + H2O [RHEA:50432]
  2-(5Z,8Z,11Z,14Z)-eicosatetraenoyl-sn-glycero-3-phosphoethanolamine + 2 O2 => 2-(prostaglandin G2)-sn-glycero-3-phosphoethanolamine [RHEA:54204]
  2-(prostaglandin G2)-sn-glycero-3-phosphoethanolamine + AH2 => 2-(prostaglandin H2)-sn-glycero-3-phosphoethanolamine + A + H2O [RHEA:54208]
  2-(5Z,8Z,11Z,14Z)-eicosatetraenoyl-sn-glycero-3-phosphocholine + 2 O2 => 2-(prostaglandin G2)-sn-glycero-3-phosphocholine [RHEA:54212]
  2-(prostaglandin G2)-sn-glycero-3-phosphocholine + AH2 => 2-(prostaglandin H2)-sn-glycero-3-phosphocholine + A + H2O [RHEA:54216]
  (15S)-hydroperoxy-(5Z,8Z,11Z,13E)-eicosatetraenoate + AH2 => (15S)-hydroxy-(5Z,8Z,11Z,13E)-eicosatetraenoate + A + H2O [RHEA:48856]
  2-(5Z,8Z,11Z,14Z)-eicosatetraenoyl-sn-glycero-3-phosphocholine + AH2 + O2 => 2-[(15S)-hydroxy-(5Z,8Z,11Z,13E)-eicosatetraenoyl]-sn-glycero-3-phosphocholine + A + H2O [RHEA:53684]
  2-(5Z,8Z,11Z,14Z)-eicosatetraenoyl-sn-glycero-3-phosphocholine + AH2 + O2 => 2-[(15R)-hydroxy-(5Z,8Z,11Z,13E)-eicosatetraenoyl]-sn-glycero-3-phosphocholine + A + H2O [RHEA:53680]
  2-(5Z,8Z,11Z,14Z)-eicosatetraenoyl-sn-glycero-3-phosphocholine + AH2 + O2 => 2-[(11R)-hydroxy-(5Z,8Z,12E,14Z)-eicosatetraenoyl]-sn-glycero-3-phosphocholine + A + H2O [RHEA:53676]
  (9Z,12Z)-octadecadienoate + AH2 + O2 => 9-hydroxy-(10E,12Z)-octadecadienoate + A + H2O [RHEA:50864]
  (9Z,12Z)-octadecadienoate + AH2 + O2 => 13-hydroxy-(9Z,11E)-octadecadienoate + A + H2O [RHEA:50860]
  (5Z,8Z,11Z,14Z)-eicosatetraenoate + AH2 + O2 => (15R)-hydroxy-(5Z,8Z,11Z,13E)-eicosatetraenoate + A + H2O [RHEA:50856]
  (5Z,8Z,11Z,14Z)-eicosatetraenoate + AH2 + O2 => (11R)-hydroxy-(5Z,8Z,12E,14Z)-eicosatetraenoate + A + H2O [RHEA:50852]
  (5Z,8Z,11Z,14Z,17Z)-eicosapentaenoate + AH2 + O2 => (11R)-hydroxy-(5Z,8Z,12E,14Z,17Z)-eicosapentaenoate + A + H2O [RHEA:50848]
  (5Z,8Z,11Z,14Z,17Z)-eicosapentaenoate + AH2 + O2 => (18S)-hydroxy-(5Z,8Z,11Z,14Z,16E)-eicosapentaenoate + A + H2O [RHEA:50200]
  (5Z,8Z,11Z,14Z,17Z)-eicosapentaenoate + AH2 + O2 => (18R)-hydroxy-(5Z,8Z,11Z,14Z,16E)-eicosapentaenoate + A + H2O [RHEA:48836]
  (5Z,8Z,11Z,14Z,17Z)-eicosapentaenoate + AH2 + O2 => (15R)-hydroxy-(5Z,8Z,11Z,13E,17Z)-eicosapentaenoate + A + H2O [RHEA:48840]
  (5Z,8Z,11Z,14Z,17Z)-eicosapentaenoate + AH2 + O2 => (15S)-hydroxy-(5Z,8Z,11Z,13E,17Z)-eicosapentaenoate + A + H2O [RHEA:50196]
  (7Z,10Z,13Z,16Z,19Z)-docosapentaenoate + AH2 + O2 => 13R-hydroxy-(7Z,10Z,14E,16Z,19Z)-docosapentaenoate + A + H2O [RHEA:48852]
  (4Z,7Z,10Z,13Z,16Z,19Z)-docosahexaenoate + AH2 + O2 => 13-hydroxy-(4Z,7Z,10Z,14E,16Z,19Z)-docosahexaenoate + A + H2O [RHEA:48820]
  (5S)-hydroxy-(6E,8Z,11Z,14Z)-eicosatetraenoate + AH2 + O2 => (5S,15R)-dihydroxy-(6E,8Z,11Z,13E)-eicosatetraenoate + A + H2O [RHEA:48812]
  (4Z,7Z,10Z,13Z,16Z,19Z)-docosahexaenoate + AH2 + O2 => 17R-hydroxy-(4Z,7Z,10Z,13Z,15E,19Z)-docosahexaenoate + A + H2O [RHEA:48816]
  (5S)-hydroxy-(6E,8Z,11Z,14Z)-eicosatetraenoate + AH2 + O2 => (5S,15S)-dihydroxy-(6E,8Z,11Z,13E)-eicosatetraenoate + A + H2O [RHEA:48808]
  (5S)-hydroxy-(6E,8Z,11Z,14Z)-eicosatetraenoate + AH2 + O2 => (5S,11R)-dihydroxy-(6E,8Z,12E,14Z)-eicosatetraenoate + A + H2O [RHEA:48804]
  2-(5Z,8Z,11Z,14Z-eicosatetraenoyl)-glycerol + 2 O2 => 2-glyceryl-prostaglandin G2 [RHEA:45288]
  2-glyceryl-prostaglandin G2 + AH2 => 2-glyceryl-prostaglandin H2 + A + H2O [RHEA:45292]
  (5Z,8Z,11Z,14Z)-eicosatetraenoate + O2 => (15R)-hydroperoxy-(5Z,8Z,11Z,13E)-eicosatetraenoate [RHEA:42284]
  (5Z,8Z,11Z,14Z)-eicosatetraenoate + O2 => 11R-hydroperoxy-(5Z,8Z,12E,14Z)-eicosatetraenoate [RHEA:42280]
  (9Z,12Z)-octadecadienoate + AH2 + O2 => (9R)-hydroxy-(10E,12Z)-octadecadienoate + A + H2O [RHEA:75447]
  (9Z,12Z)-octadecadienoate + AH2 + O2 => (9S)-hydroxy-(10E,12Z)-octadecadienoate + A + H2O [RHEA:75459]
  (9Z,12Z)-octadecadienoate + AH2 + O2 => (13S)-hydroxy-(9Z,11E)-octadecadienoate + A + H2O [RHEA:75451]
  (9Z,12Z)-octadecadienoate + AH2 + O2 => (13R)-hydroxy-(9Z,11E)-octadecadienoate + A + H2O [RHEA:75455]
  Cofactors: heme b
  Location: Microsome membrane; Peripheral membrane protein. Endoplasmic reticulum membrane; Peripheral membrane protein. Nucleus inner membrane; Peripheral membrane protein. Nucleus outer membrane; Peripheral membrane protein
  Function: Dual cyclooxygenase and peroxidase in the biosynthesis pathway of prostanoids, a class of C20 oxylipins mainly derived from arachidonate ((5Z,8Z,11Z,14Z)-eicosatetraenoate, AA, C20:4(n-6)), with a particular role in the inflammatory response. The cyclooxygenase activity oxygenates AA to the hydroperoxy endoperoxide prostaglandin G2 (PGG2), and the peroxidase activity reduces PGG2 to the hydroxy endoperoxide prostaglandin H2 (PGH2), the precursor of all 2-series prostaglandins and thromboxanes. This complex transformation is initiated by abstraction of hydrogen at carbon 13 (with S-stereochemistry), followed by insertion of molecular O2 to form the endoperoxide bridge between carbon 9 and 11 that defines prostaglandins. The insertion of a second molecule of O2 (bis-oxygenase activity) yields a hydroperoxy group in PGG2 that is then reduced to PGH2 by two electrons. Similarly catalyzes successive cyclooxygenation and peroxidation of dihomo-gamma-linoleate (DGLA, C20:3(n-6)) and eicosapentaenoate (EPA, C20:5(n-3)) to corresponding PGH1 and PGH3, the precursors of 1- and 3-series prostaglandins. In an alternative pathway of prostanoid biosynthesis, converts 2-arachidonoyl lysophospholipids to prostanoid lysophospholipids, which are then hydrolyzed by intracellular phospholipases to release free prostanoids. Metabolizes 2-arachidonoyl glycerol yielding the glyceryl ester of PGH2, a process that can contribute to pain response. Generates lipid mediators from n-3 and n-6 polyunsaturated fatty acids (PUFAs) via a lipoxygenase-type mechanism. Oxygenates PUFAs to hydroperoxy compounds and then reduces them to corresponding alcohols. Plays a role in the generation of resolution phase interaction products (resolvins) during both sterile and infectious inflammation. Metabolizes docosahexaenoate (DHA, C22:6(n-3)) to 17R-HDHA, a precursor of the D-series resolvins (RvDs). As a component of the biosynthetic pathway of E-series resolvins (RvEs), converts eicosapentaenoate (EPA, C20:5(n-3)) primarily to 18S-HEPE that is further metabolized by ALOX5 and LTA4H to generate 18S-RvE1 and 18S-RvE2. In vascular endothelial cells, converts docosapentaenoate (DPA, C22:5(n-3)) to 13R-HDPA, a precursor for 13-series resolvins (RvTs) shown to activate macrophage phagocytosis during bacterial infection. In activated leukocytes, contributes to oxygenation of hydroxyeicosatetraenoates (HETE) to diHETES (5,15-diHETE and 5,11-diHETE). Can also use linoleate (LA, (9Z,12Z)-octadecadienoate, C18:2(n-6)) as substrate and produce hydroxyoctadecadienoates (HODEs) in a regio- and stereospecific manner, being (9R)-HODE ((9R)-hydroxy-(10E,12Z)-octadecadienoate) and (13S)-HODE ((13S)-hydroxy-(9Z,11E)-octadecadienoate) its major products (By similarity). During neuroinflammation, plays a role in neuronal secretion of specialized preresolving mediators (SPMs) 15R-lipoxin A4 that regulates phagocytic microglia (By similarity).
  Evidence for the pathway: by similarity

Pathway: prostaglandin biosynthesis (lipid metabolism) in Rattus norvegicus (Rat).
